Osteocrin, a bone-derived humoral factor, exerts a renoprotective role in ischemia–reperfusion injury in mice
Osteocrin, a bone-derived humoral factor, exerts a renoprotective role in ischemia–reperfusion injury in mice. Yoshihiko Nishiguchi, et al. Nephrol Dial Transplant. 2022 Mar;37(3):444-453. PMC8875462, F4

KEGG pathway of Wnt signaling in IRI kidney. The black and gray gene columns indicate that the genes with a >2-fold increase or less than half decrease in IRI in KO, respectively, and that the change was in the direction of recovery in KO-Tg. Figure was re-created and modified based on the KEGG pathway.

Candidate Homo sapiens genes, from OCR of the figure and alias matching: CER1, NOTUM, SOST, LGR6, LGR5, LGR4, BAMBI, RYK, INVS, APC, SIAH1, SKP1, RHOA, RBX1, CBY1, SMAD4, SMAD3, NLK, MMP7
